CASC5: innate immunity interactions
Curated in InnateDB. Organism: Homo sapiens.

CASC5 interacts with ZWINT (physical association). affinity chromatography technology, PMID 20360068; affinity chromatography technology, PMID 21199919; affinity chromatography technology, PMID 15824131; anti tag coimmunoprecipitation, epithelial cell, embryonic kidney cell line, PMID 26186194